MNXR130879: beta-lactamase

Reaction: Faropenem sodium + H2O = Substituted beta-amino acid
Not balanced or not checked.
Compounds:
- Faropenem sodium (MNXM737816; keggC:C13310), C12H14NNaO5S, charge 0, SMILES C[C@@H](O)[C@H]1C(=O)N2C(C(=O)[O-])=C([C@H]3CCCO3)S[C@H]12.[Na+]
- H2O (WATER; mnx:WATER), H2O, charge 0, SMILES [H]O[H]
- Substituted beta-amino acid (MNXM740674; sabiorkM:6865)
EC numbers: 3.5.2.6 (beta-lactamase)

The same reaction in each source database:
- SABIO-RK 11881: H2O + Faropenem sodium = Substituted beta-amino acid
